Curated chemical-gene interactions, Comparative Toxicogenomics Database
Organism: Daphnia magna

The compound results in decreased expression of mRNA:
- APOD, DCTN1, DENND5A, EEF1A1, EEF1A2, EEF1G, GNPNAT1, LDHD, MYL2, PHB2, RPL10, RPL12, RPL3, RPL31, RPS12, RPS16, RPS20, RPS8, SEC63, SMPD2, SSR2 (PMID 19683351)

The compound results in increased expression of mRNA:
- CCT6A, EEF2, ENDOU, FBXL2, G6PD, GNPNAT1, GSTT1, LDHD, MRM1, PRDX6, PSMD14, RPS20, VAMP7, WDR11 (PMID 19683351)
- CPA1 (PMID 17328222)

Compound: zinc chloride (MeSH C016837)
